MTHFR (methylenetetrahydrofolate reductase (NAD(P)H))
Signalling relations curated in SPIKE. Organism: Homo sapiens.

Interacts with: PSMA1 (IP) [PMID 16713569]; LSM8 (Y2H) [PMID 17145710]